Relations of Homo sapiens AKR1C4 in HumanCyc, through Pathway Commons
Pathway Commons derived these pairs by rule from the database's reactions. Any PMIDs belong to those reactions, and may not test the pair.

AKR1C4 catalyses a step that precedes the step catalysed by TYR.
AKR1C4 controls consumption of (1R,2R)-cyclohexa-3,5-diene-1,2-diol; androsterone [PMID 7650035, 14643063]; chlordecone alcohol.
AKR1C4 controls production of 5alpha-androstane-3,17-dione [PMID 7650035, 14643063]; catechol; chlordecone.